Hnrnpa2b1 (MGI:MGI:104819)
GO-CAM causal activity model. Organism: Mus musculus.

Annotated activities:
- Hnrnpa2b1 has RNA binding; input http://www.ebi.ac.uk/cgi-bin/emblfetch?style=html&Submit=Go&id=JX682706 [physical interaction: PMID 23907535]
- Hnrnpa2b1 acts causally upstream of or within negative regulation of transcription by RNA polymerase II (occurs in bone marrow macrophage) [genetic interaction: PMID 23907535]
- Hnrnpa2b1 acts causally upstream of or within negative regulation of mRNA splicing, via spliceosome [direct assay: PMID 18480465]
- Hnrnpa2b1 has pre-mRNA intronic binding [direct assay: PMID 18480465]
Other statements:
- Hnrnpa2b1 (located in nucleus (part of granulosa cell)) [direct assay: PMID 17962088]
- Hnrnpa2b1 (located in nucleus) [direct assay: PMID 18480465]